yybP-ykoY regulon
Lactobacillus johnsonii NCC 533, RegPrecise 3

Regulator family: RF00080
Regulog: yybP-ykoY - Lactobacillaceae
Regulator type: RNA regulatory element
Size: 2 genes in 2 operons
Method: comparative genomics reconstruction; positions are relative to the first gene's start codon

Regulated operons:
- atcL. Element: AACCAACATATAGGG... at -172 (score 55.9). Genes: atcL (LJ0957): Calcium-transporting ATPase (EC 3.6.3.8).
- atcL. Element: CTATAGATGCATAAG... at -126 (score 51.5). Genes: atcL (LJ1731): Calcium-transporting ATPase (EC 3.6.3.8).
